MIR4804 (Homo sapiens): relations recorded in Comparative Toxicogenomics Database

MIR4804 is affected by Lactic Acid [PMID 30851411]; sodium arsenite [PMID 25879800].